Reaction: (2S,3R)-3-Hydroxybutane-1,2,3-tricarboxylate <-> H2O + (Z)-But-2-ene-1,2,3-tricarboxylate (SABIO-RK)

Escherichia coli: 2-methylisocitrate dehydratase (EC 4.2.1.99), acnB (P36683). Source: Oxidation of propionate to pyruvate in Escherichia coli. Involvement of methylcitrate dehydratase and aconitase (PMID 12473114).
  - (2S,3R)-3-Hydroxybutane-1,2,3-tricarboxylate => (Z)-But-2-ene-1,2,3-tricarboxylate + H2O; pH 7.5; Km((2S,3R)-3-Hydroxybutane-1,2,3-tricarboxylate) 0.00021 M, kcat 3 s^-1, concentration((2S,3R)-3-Hydroxybutane-1,2,3-tricarboxylate) 0 to 0.0003 M